Pathway figure: Diverse Roles of Protein Palmitoylation in Cancer Progression, Immunity, Stemness, and Beyond
Paper: Diverse Roles of Protein Palmitoylation in Cancer Progression, Immunity, Stemness, and Beyond. Mingli Li, et al. Cells. 2023 Sep;12(18):2209. PMC10526800, F3
Text mining of the figure suggests these Homo sapiens genes: LRP5, MTOR, CKAP4, DKK1, PCSK9, LRP6, PTEN, IGF1, IGF1R, FLOT1

Caption: Roles of palmitoylation in modifying AKT, Wnt, and IGF-1 signaling. (a) For AKT signaling pathway, palmitoylation reduces mTOR stability, increases binding affinity of PCSK9 with PTEN, and prevents degradation of AKT. (b) For Wnt-mediated signaling, palmitoylation maintains plasma membrane localization of LRP6 and mediates CKAP4 translocation to the plasma membrane. (c) In IGF-1/IGF-1R signaling, palmitoylation mediates plasma membrane association of FLOT-1, an interacting protein of IGF-1R.
